1-deoxy-D-xylulose 5-phosphate biosynthesis in Francisella tularensis subsp. mediasiatica (strain FSC147)

Class: Metabolic intermediate biosynthesis

Sub-pathway: 1-deoxy-D-xylulose 5-phosphate from D-glyceraldehyde 3-phosphate and pyruvate
Step 1 of 1: 1-deoxy-D-xylulose-5-phosphate synthase, gene dxs (FTM_0932), UniProt B2SGK5, EC 2.2.1.7
  D-glyceraldehyde 3-phosphate + pyruvate + H(+) = 1-deoxy-D-xylulose 5-phosphate + CO2 [RHEA:12605]
  Cofactors: Mg(2+), thiamine diphosphate
  Evidence for the pathway: by sequence model
